Regulon: Zur regulon
Species: Klebsiella pneumoniae subsp. pneumoniae MGH 78578
Database: RegPrecise 3
Biological process: Zinc homeostasis
Effector: Zinc ion, (Zn2+)
Regulator family: FUR
Regulator locus tag: KPN_04434
Regulog: Zur - Enterobacteriales
Regulator type: Transcription factor
Regulation mode: repressor
Size: 9 genes in 5 operons
Method: comparative genomics reconstruction; positions are relative to the first gene's start codon

Regulated operons:
- znuC-znuB. Site: GTGATGTGATATTATAACATTCA at -49 (score 6.4). Genes: znuC (KPN_02373): high-affinity zinc ABC transporter, ATP-binding protein; znuB (KPN_02374): high-affinity zinc ABC transporter, membrane component.
- znuA. Site: TGAATGTTATAATATCACATCAC at -100 (score 6.3). Genes: znuA (KPN_02372): high-affinity zinc ABC transporter, substrate-binding protein.
- rpmE2-rpmJ2. Site: TTATTGTTATGTTATAACGTAAT at -35 (score 5.5). Genes: rpmE2 (KPN_00435): 50S ribosomal protein L31 paralog; rpmJ2 (KPN_00436): 50S ribosomal protein L36 paralog.
- zinT. Site: GATATGTTATATCGTAACAATTT at -55 (score 5.7). Genes: zinT (KPN_04244): zinc-binding protein.
- znuC2-znuB2-znuA2. Site: TTATTGTTATGTTATAACATTAA at -108 (score 6). Genes: znuC2 (KPN_03035): putative zinc ABC transporter, ATP-binding protein; znuB2 (KPN_03034): putative zinc ABC transporter, membrane protein; znuA2 (KPN_03033): putative zinc ABC transporter, substrate-binding protein.
